3,4-Dihydroxy-3,4-dihydro-9-fluorenone
KEGG compound C07722

[Properties]
  Formula: C13H10O3
  Exact mass: 214.0630
  Mol weight: 214.22

[Reactions]
  Fluoren-9-one + Oxygen + 2 NADH <=> 3,4-Dihydroxy-3,4-dihydro-9-fluorenone + 2 NAD+ (R05435, EC 1.14.12.-)
  Fluoren-9-one + Oxygen + 2 NADPH <=> 3,4-Dihydroxy-3,4-dihydro-9-fluorenone + 2 NADP+ (R05436, EC 1.14.12.-)
  3,4-Dihydroxy-3,4-dihydro-9-fluorenone <=> 4-Hydroxy-9-fluorenone + H2O (R05543)

[Pathways]
  Polycyclic aromatic hydrocarbon degradation (map00624)
  Microbial metabolism in diverse environments (map01120)

[Cross-references]
  PubChem: 9924
  ChEBI: 27473
  NIKKAJI: J2.765.237I
